Ligand: Lama4
Organism: Mus musculus
Protein name: Laminin subunit alpha-4

Receptors in cell-cell communication lists:
1. Itgb1 (Integrin beta-1): listed by Cain 2020, CellTalkDB, ConnectomeDB2025, OmniPath ligrecextra, Skelly 2018; inferred from the human pair; stimulation; PMID 31677479, 10585296, 12454288, 32196115
2. Dag1 (Dystroglycan 1): listed by CellChatDB v2, ConnectomeDB2025, LIANA mouse consensus, OmniPath ligrecextra; LAMININ signalling; ecm-receptor; KEGG: mmu04512; inferred from the human pair; PMID 10934193, 16709410
3. Itga3 (Integrin alpha-3): listed by Cain 2020, ConnectomeDB2025, OmniPath ligrecextra, Skelly 2018; inferred from the human pair; stimulation; PMID 12454288, 32196115
4. Itga6 (Integrin alpha-6): listed by Cain 2020, ConnectomeDB2025, OmniPath ligrecextra, Skelly 2018; inferred from the human pair; stimulation; PMID 10585296, 12454288, 32196115
5. Itgav (Integrin alpha-V): listed by Cain 2020, ConnectomeDB2025, OmniPath ligrecextra, Skelly 2018; inferred from the human pair; stimulation; PMID 12454288, 32196115
6. Cd44 (CD44 antigen): listed by CellChatDB v2, LIANA mouse consensus; LAMININ signalling; ecm-receptor; KEGG: mmu04512
7. Itga2+Itgb1: listed by CellChatDB v2, LIANA mouse consensus; LAMININ signalling; ecm-receptor; KEGG: mmu04512
8. Itga3+Itgb1: listed by CellChatDB v2, LIANA mouse consensus; LAMININ signalling; ecm-receptor; KEGG: mmu04512
9. Itga6+Itgb1: listed by CellChatDB v2, LIANA mouse consensus; LAMININ signalling; ecm-receptor; KEGG: mmu04512
10. Itga6+Itgb4: listed by CellChatDB v2, LIANA mouse consensus; LAMININ signalling; ecm-receptor; KEGG: mmu04512
11. Itga7+Itgb1: listed by CellChatDB v2, LIANA mouse consensus; LAMININ signalling; ecm-receptor; KEGG: mmu04512
12. Itga9+Itgb1: listed by CellChatDB v2, LIANA mouse consensus; LAMININ signalling; ecm-receptor; KEGG: mmu04512
13. Itgav+Itgb8: listed by CellChatDB v2, LIANA mouse consensus; LAMININ signalling; ecm-receptor; KEGG: mmu04512
14. Sv2a (Synaptic vesicle glycoprotein 2A): listed by CellChatDB v2, OmniPath ligrecextra; LAMININ signalling; ecm-receptor; KEGG: mmu04512; stimulation
15. Sv2b (Synaptic vesicle glycoprotein 2B): listed by CellChatDB v2, OmniPath ligrecextra; LAMININ signalling; ecm-receptor; KEGG: mmu04512; stimulation
16. Sv2c (Synaptic vesicle glycoprotein 2C): listed by CellChatDB v2, OmniPath ligrecextra; LAMININ signalling; ecm-receptor; KEGG: mmu04512; stimulation
17. A2APM2: listed by OmniPath ligrecextra; stimulation
18. Itga1+Itgb1: listed by CellChatDB v2; LAMININ signalling; ecm-receptor; KEGG: mmu04512
19. Itgb3 (Integrin beta-3): listed by ConnectomeDB2025; inferred from the human pair; PMID 12454288